21-Hydroxylase Deficiency (CYP21)
Source: PathBank, through Pathway Commons. Organism: Homo sapiens.
Genes (11): AKR1C4, AKR1D1, CYP11A1, CYP11B1, CYP11B2, CYP17A1, CYP21A2, HSD11B1, HSD11B2, HSD3B1, HSD3B2
Small molecules (42): (20R)-17alpha,20-dihydroxycholesterol; (20R,22R)-20,22-dihydroxycholesterol; 11-dehydrocorticosterone; 11-deoxycorticosterone; 11-deoxycortisol; 11b,17a,21-Trihydroxypreg-nenolone; 11b,21-Dihydroxy-5b-pregnane-3,20-dione; 11b-Hydroxyprogesterone; 17,21-dihydroxy-5beta-pregnane-3,11,20-trione; 17alpha,21-dihydroxypregnenolone; 17alpha-hydroxypregnenolone; 17alpha-hydroxyprogesterone; 18-hydroxycorticosterone; 20-hydroxycholesterol; 21-Deoxycortisol; 21-Hydroxy-5b-pregnane-3,11,20-trione; 21-hydroxypregnenolone; 22b-Hydroxycholesterol; 3a,21-Dihydroxy-5b-pregnane-11,20-dione; 3alpha,11beta,21-Trihydroxy-20-oxo-5beta-pregnan-18-al; 3alpha-hydroxy-5beta-pregnan-20-one; 4-methylpentanal; 5alpha-pregnane-3,20-dione; 5beta-dihydroaldosterone; Dihydrocortisol; NAD(+); NADH; Tetrahydrocorticosterone; Urocortisone; acceptor; aldosterone; cholesterol; corticosterone; cortisol; cortisone; dioxygen; electron donor; hydron; pregnenolone; progesterone; tetrahydrocortisol; water
Pathway Commons derived these pairs by rule from the database's reactions. Any PMIDs belong to those reactions, and may not test the pair.

Binary relations derived from the pathway's reactions:
- AKR1C4 catalyses a step that precedes the step catalysed by AKR1D1 [PMID 18624455, 21570127].
- AKR1D1 catalyses a step that precedes the step catalysed by AKR1C4 [PMID 7508385, 11158055, 12543708, 12604236, 18624455].
- CYP11A1 catalyses a step that precedes the step catalysed by CYP17A1.
- CYP11B1 catalyses a step that precedes the step catalysed by CYP11B2.
- CYP17A1 catalyses a step that precedes the step catalysed by CYP11A1; CYP21A2 [PMID 1864962, 3038528, 3487786, 7893148, 10406467, 16541276 and 3 more]; HSD3B1 [PMID 1944309, 2243100, 2770297, 9536209, 9931027, 10406467 and 15 more].
- CYP21A2 catalyses a step that precedes the step catalysed by CYP17A1, HSD11B2, HSD3B1, HSD3B2.
- HSD3B1 catalyses a step that precedes the step catalysed by CYP17A1 [PMID 1714904, 1944309, 2243100, 2770297, 2843762, 8550762 and 8 more]; CYP21A2 [PMID 1496017, 1864962, 1944309, 2243100, 2770297, 3038528 and 6 more].
- HSD3B2 catalyses a step that precedes the step catalysed by HSD11B2.
- Each of Dihydrocortisol, 5beta-dihydroaldosterone is consumed under control of AKR1C4, AKR1D1.
- Each of 3a,21-Dihydroxy-5b-pregnane-11,20-dione, 11b,21-Dihydroxy-5b-pregnane-3,20-dione, tetrahydrocortisol, Urocortisone is consumed under control of AKR1C4.
- 11b,17a,21-Trihydroxypreg-nenolone is consumed under control of HSD3B2.
- Each of 11b-Hydroxyprogesterone, dioxygen is consumed under control of CYP21A2.
- Each of 21-Deoxycortisol, electron donor is consumed under control of CYP17A1, CYP21A2.
- Each of (20R,22R)-20,22-dihydroxycholesterol, 22b-Hydroxycholesterol, (20R)-17alpha,20-dihydroxycholesterol is consumed under control of CYP11A1.
- 20-hydroxycholesterol is consumed under control of CYP11A1, CYP17A1.
- acceptor is consumed under control of CYP17A1.
- Each of NAD(+), 21-hydroxypregnenolone is consumed under control of HSD3B1.
- cholesterol is consumed under control of CYP11A1 [PMID 3024157, 9578606, 10888668, 11226075, 16054388, 16199348 and 2 more].
- 18-hydroxycorticosterone is consumed under control of CYP11B2 [PMID 1594605, 2256920, 2592361, 9177280, 9360501, 9625333 and 2 more].
- pregnenolone is consumed under control of CYP17A1 [PMID 1714904, 2843762, 7893148, 8550762, 9326943, 9435441 and 14 more]; CYP21A2; HSD3B1 [PMID 1944309, 2243100, 2770297, 12832414, 16023337, 16054388].
- corticosterone is consumed under control of CYP11B1, HSD11B2.
- cortisone is consumed under control of AKR1D1 [PMID 25500266].
- 11-deoxycorticosterone is consumed under control of CYP11B1 [PMID 11196410, 16054388].
- progesterone is consumed under control of AKR1D1 [PMID 18624455, 30928400]; CYP11B2; CYP17A1 [PMID 1714904, 2843762, 7893148, 8550762, 9326943, 9435441 and 12 more]; CYP21A2 [PMID 1496017, 1864962, 3038528, 3267225, 3487786, 8518786 and 7 more].
- 3alpha-hydroxy-5beta-pregnan-20-one is consumed under control of AKR1C4 [PMID 12604236].
- 17alpha-hydroxyprogesterone is consumed under control of CYP11B1; CYP21A2 [PMID 1864962, 3038528, 3487786, 16541276, 18381579, 18381580 and 1 more].
- cortisol is consumed under control of AKR1D1 [PMID 21276783, 30928400]; HSD11B2 [PMID 1885595, 2889032, 7859916, 11673786, 15466942, 17515840 and 3 more]; HSD3B2.
- 17,21-dihydroxy-5beta-pregnane-3,11,20-trione is consumed under control of AKR1C4 [PMID 8543560]; AKR1D1.
- 17alpha,21-dihydroxypregnenolone is consumed under control of CYP11B1, CYP21A2, HSD3B1.
- 11-deoxycortisol is consumed under control of CYP11B1 [PMID 1594605, 1741400, 2022736, 2592361, 8506298, 8768848 and 8 more].
- 17alpha-hydroxypregnenolone is consumed under control of CYP21A2; HSD3B1 [PMID 1944309, 2243100, 2770297, 12205101, 12832414].
- 5alpha-pregnane-3,20-dione is consumed under control of AKR1C4 [PMID 7382504, 10998348, 12604236]; AKR1D1.
- Tetrahydrocorticosterone is consumed under control of AKR1C4, HSD11B1.
- Dihydrocortisol is used to produce cortisol, tetrahydrocortisol.
- Each of 3a,21-Dihydroxy-5b-pregnane-11,20-dione, 11-dehydrocorticosterone is used to produce 21-Hydroxy-5b-pregnane-3,11,20-trione.
- 11b,17a,21-Trihydroxypreg-nenolone is used to produce cortisol.
- 11b,21-Dihydroxy-5b-pregnane-3,20-dione is used to produce Tetrahydrocorticosterone.
- 11b-Hydroxyprogesterone is used to produce acceptor, corticosterone.
- 21-Deoxycortisol is used to produce 11b-Hydroxyprogesterone, acceptor, cortisol, electron donor.
- (20R,22R)-20,22-dihydroxycholesterol is used to produce 4-methylpentanal, pregnenolone [PMID 3024157, 9578606, 21636783].
- 20-hydroxycholesterol is used to produce (20R)-17alpha,20-dihydroxycholesterol, (20R,22R)-20,22-dihydroxycholesterol.
- electron donor is used to produce 11-deoxycorticosterone, 11-deoxycortisol, 17alpha-hydroxypregnenolone, 17alpha-hydroxyprogesterone, 21-hydroxypregnenolone, acceptor, corticosterone, cortisol, water.
- acceptor is used to produce 11b-Hydroxyprogesterone, electron donor.
- dioxygen is used to produce 11-deoxycorticosterone, acceptor, water.
- NAD(+) is used to produce NADH, hydron, progesterone.
- cholesterol is used to produce 20-hydroxycholesterol [PMID 1525048]; 22b-Hydroxycholesterol.
- 18-hydroxycorticosterone is used to produce aldosterone [PMID 2256920, 2592361].
- pregnenolone is used to produce 21-hydroxypregnenolone, NADH, acceptor, hydron; progesterone [PMID 16023337]; 17alpha-hydroxypregnenolone [PMID 7893148, 10406467].
- corticosterone is used to produce 11-dehydrocorticosterone, 11b,21-Dihydroxy-5b-pregnane-3,20-dione; 18-hydroxycorticosterone [PMID 2256920, 2592361].
- Each of cortisone, Urocortisone is used to produce 17,21-dihydroxy-5beta-pregnane-3,11,20-trione.
- 11-deoxycorticosterone is used to produce corticosterone [PMID 1741400, 2592361].
- progesterone is used to produce 11b-Hydroxyprogesterone, 5alpha-pregnane-3,20-dione, acceptor, water; 11-deoxycorticosterone [PMID 3038528, 3487786, 16541276, 18381579, 18381580]; 17alpha-hydroxyprogesterone [PMID 7893148, 10406467].
- 3alpha-hydroxy-5beta-pregnan-20-one is used to produce 5alpha-pregnane-3,20-dione.
- 17alpha-hydroxyprogesterone is used to produce 21-Deoxycortisol, acceptor; 11-deoxycortisol [PMID 3038528, 3487786, 16541276, 18381579, 18381580].
- cortisol is used to produce 11b,17a,21-Trihydroxypreg-nenolone, Dihydrocortisol; cortisone [PMID 1885595, 2889032, 7859916, 11673786, 15466942].
- 17,21-dihydroxy-5beta-pregnane-3,11,20-trione is used to produce Urocortisone, cortisone.
- 17alpha,21-dihydroxypregnenolone is used to produce 11-deoxycortisol, 11b,17a,21-Trihydroxypreg-nenolone, 17alpha-hydroxypregnenolone.
- 21-hydroxypregnenolone is used to produce 11-deoxycorticosterone.
- tetrahydrocortisol is used to produce Dihydrocortisol.
- 11-deoxycortisol is used to produce cortisol [PMID 1741400, 2592361, 9536209, 15755848].
- 17alpha-hydroxypregnenolone is used to produce 17alpha-hydroxyprogesterone [PMID 12205101]; 17alpha,21-dihydroxypregnenolone.
- 5alpha-pregnane-3,20-dione is used to produce 3alpha-hydroxy-5beta-pregnan-20-one, progesterone.
- 22b-Hydroxycholesterol is used to produce (20R,22R)-20,22-dihydroxycholesterol.
- (20R)-17alpha,20-dihydroxycholesterol is used to produce 17alpha-hydroxypregnenolone, 4-methylpentanal.
- 5beta-dihydroaldosterone is used to produce 3alpha,11beta,21-Trihydroxy-20-oxo-5beta-pregnan-18-al, aldosterone.
- Tetrahydrocorticosterone is used to produce 11b,21-Dihydroxy-5b-pregnane-3,20-dione, 3a,21-Dihydroxy-5b-pregnane-11,20-dione.
- AKR1C4 controls production of 11b,21-Dihydroxy-5b-pregnane-3,20-dione, 17,21-dihydroxy-5beta-pregnane-3,11,20-trione, 21-Hydroxy-5b-pregnane-3,11,20-trione, 3alpha,11beta,21-Trihydroxy-20-oxo-5beta-pregnan-18-al, 3alpha-hydroxy-5beta-pregnan-20-one, 5alpha-pregnane-3,20-dione, Dihydrocortisol, Tetrahydrocorticosterone, Urocortisone, tetrahydrocortisol.
- AKR1D1 controls production of 17,21-dihydroxy-5beta-pregnane-3,11,20-trione, Dihydrocortisol, aldosterone, cortisol, cortisone, progesterone; 5alpha-pregnane-3,20-dione [PMID 18624455].
- CYP11A1 controls production of (20R,22R)-20,22-dihydroxycholesterol [PMID 3024157, 9578606]; 17alpha-hydroxypregnenolone, 20-hydroxycholesterol, 22b-Hydroxycholesterol; pregnenolone [PMID 11226075, 16054388, 16232916, 19900470]; 4-methylpentanal [PMID 16232916].
- CYP11B1 controls production of 11b,17a,21-Trihydroxypreg-nenolone, 18-hydroxycorticosterone, 21-Deoxycortisol; corticosterone [PMID 16054388]; cortisol [PMID 1741400, 2592361, 9536209, 16054388, 19900470, 22172629].
- CYP11B2 controls production of 11b-Hydroxyprogesterone; aldosterone [PMID 1741400, 2256920, 2592361, 12525251, 12783697, 15731365 and 4 more].
- CYP17A1 controls production of (20R)-17alpha,20-dihydroxycholesterol, 11b-Hydroxyprogesterone, acceptor, electron donor; 17alpha-hydroxyprogesterone [PMID 7893148, 10406467, 16030167, 17194026, 17386955, 21427057 and 1 more]; 17alpha-hydroxypregnenolone [PMID 7893148, 10406467, 16030167, 17194026, 17386955, 29100959].
- CYP21A2 controls production of 17alpha,21-dihydroxypregnenolone, 17alpha-hydroxypregnenolone, 21-hydroxypregnenolone, acceptor, corticosterone, cortisol, water; 11-deoxycorticosterone [PMID 1864962, 3038528, 3487786, 16541276, 17194026, 18381579 and 1 more]; 11-deoxycortisol [PMID 1864962, 3038528, 3487786, 16541276, 18381579, 18381580].
- HSD11B1 controls production of 3a,21-Dihydroxy-5b-pregnane-11,20-dione.
- HSD11B2 controls production of cortisone [PMID 1885595, 2889032, 7859916, 11673786, 15466942, 17515840 and 2 more]; 11-dehydrocorticosterone.
- HSD3B1 controls production of 11-deoxycorticosterone, 11-deoxycortisol, NADH, hydron; progesterone [PMID 1944309, 2243100, 2770297, 12832414, 16023337, 16054388]; 17alpha-hydroxyprogesterone [PMID 2243100, 12205101].
- HSD3B2 controls production of 11b,17a,21-Trihydroxypreg-nenolone, cortisol.
- 11b-Hydroxyprogesterone reacts with electron donor.
- 21-Deoxycortisol reacts with acceptor, electron donor.
- electron donor reacts with 17alpha-hydroxyprogesterone, dioxygen, pregnenolone, progesterone.
- dioxygen reacts with progesterone.
- NAD(+) reacts with pregnenolone.